Lipoprotein biosynthesis (diacylglyceryl transfer) in Pseudoalteromonas translucida (strain TAC 125)

Class: Protein modification

Member: Phosphatidylglycerol--prolipoprotein diacylglyceryl transferase, gene lgt (PSHAa0748), UniProt Q3IDN2, EC 2.5.1.145
  L-cysteinyl-[prolipoprotein] + a 1,2-diacyl-sn-glycero-3-phospho-(1'-sn-glycerol) = an S-1,2-diacyl-sn-glyceryl-L-cysteinyl-[prolipoprotein] + sn-glycerol 1-phosphate + H(+) [RHEA:56712]
  Location: Cell inner membrane; Multi-pass membrane protein
  Evidence for the pathway: by sequence model
